Pathway figure: Possible mechanisms of ribosomal proteins L5 and L11 signaling to MDM2
Paper: The Evolution of the Ribosomal Protein–MDM2–p53 Pathway. Chad Deisenroth, et al. Cold Spring Harb Perspect Med. 2016 Dec;6(12):a026138. PMC5131753, F2
Text mining of the figure suggests these Homo sapiens genes: RPL5, RPL11, MDM2
Text mining of the figure suggests these Mus musculus genes: Rpl5, Rpl11, Mdm2

Caption: Possible mechanisms of ribosomal proteins L5 and L11 signaling to MDM2. Ribosomal proteins L5 and L11 appear to play integral roles in signaling ribosomal functions to p53. Free RPL5 or RPL11 may be released from the nucleolus during nucleolar stress, or act as sentinels for overproduction of ribosomal proteins during protein synthesis. By binding independently to MDM2, or as a component of the 5S ribonucleoprotein (RNP) complex, MDM2 is inhibited to stabilize p53. Conversely, p53 may also monitor fidelity of protein synthesis or rate of ribosome disassembly by enabling the 5S RNP complex to inhibit MDM2 and promote p53 transactivation.
